EC 2.1.1.63: methylated-DNA-[protein]-cysteine S-methyltransferase (BRENDA) (part 5 of 6)
Reaction: DNA (containing 4-O-methylthymine) + protein L-cysteine = DNA (without 4-O-methylthymine) + protein S-methyl-L-cysteine

Protein in Saccharolobus solfataricus: ogt (Q97VW7) [Perugino 2012, Perugino 2015]
Natural substrates and products in Saccharolobus solfataricus: DNA (containing 6-O-methylguanine) + [protein]-L-cysteine -> DNA (without 6-O-methylguanine) + [protein]-S-methyl-L-cysteine [Perugino 2012]; DNA (containing 6-O-methylguanine) + [protein] L-cysteine -> DNA (lacking 6-O-methylguanine) + protein S-methyl-L-cysteine [Perugino 2015]
Substrates and products in Saccharolobus solfataricus: SNAP-Vista Green + [protein]-L-cysteine -> guanine + [protein]-S-Vista Green-L-cysteine (fluorescent 6-O-benzylguanine derivative) [Perugino 2012]
Inhibitors (-) in Saccharolobus solfataricus: 6-O-benzylguanine [Perugino 2012]
KM in Saccharolobus solfataricus: 0.00077 mM for DNA (containing 6-O-methylguanine) (pH 6.5, 50°C) [Perugino 2012]; 0.01 mM for SNAP-Vista Green (pH 6.5, 50°C) [Perugino 2012]
kcat in Saccharolobus solfataricus: 8.4 s-1 for SNAP-Vista Green (pH 6.5, 50°C) [Perugino 2012]
Localisation in Saccharolobus solfataricus: cytoplasm [Perugino 2012]
Variants in Saccharolobus solfataricus: the H5 variant harbouring five mutations (in the helix-turn helix motif) has a catalytic activity on O-6-benzyl guanine derivated substrates, whereas its ability to bind and repair the natural DNA containing 6-O-methylguanine is completely abolished [Perugino 2012]; C119F (the mutant shows reduced thermal stability compared to the wild type enzyme) [Perugino 2015]; C119L (the mutant shows reduced thermal stability compared to the wild type enzyme) [Perugino 2015]; D27A (the mutant shows reduced thermal stability compared to the wild type enzyme) [Perugino 2015]; D27K (the mutant shows reduced thermal stability compared to the wild type enzyme) [Perugino 2015]
Subunits in Saccharolobus solfataricus: monomer [Perugino 2012]
Molecular weight in Saccharolobus solfataricus: 17040 Da (amino acid sequence) [Perugino 2012]
pH optimum in Saccharolobus solfataricus: 6.5 [Perugino 2012]
pH range in Saccharolobus solfataricus: 4.5-9.5 [Perugino 2012]
Temperature range in Saccharolobus solfataricus: 20-90 °C [Perugino 2012]
Thermal stability in Saccharolobus solfataricus: 60 °C (half life of 257 min) [Perugino 2012]; 70 °C (half life of 165 min) [Perugino 2012]; 80 °C (half life of 19 min) [Perugino 2012]; 80 °C (melting temperature) [Perugino 2015]
Stability in Saccharolobus solfataricus: very stable to proteases attack and detergents such as Triton X-100 [Perugino 2012]
Storage in Saccharolobus solfataricus: -20°C stable for years [Perugino 2012]
Crystal structure in Saccharolobus solfataricus: sitting drop vapor diffusion method, using 0.35 M potassium nitrate and 1.6 M ammonium sulfate [Perugino 2015]
Cloning in Saccharolobus solfataricus: expressed in Escherichia coli [Perugino 2012]; expressed in Escherichia coli ABLE-C cells [Perugino 2015]
Purification in Saccharolobus solfataricus: heterologous expression by His-tag chromatography affinity [Perugino 2012]
Names used in Saccharolobus solfataricus: AGT [Perugino 2012]; MGMT [Perugino 2012]; OGT [Perugino 2012, Perugino 2015]; SSO2487 (locus name) [Perugino 2012]; alkylated DNA-protein alkyltransferase [Perugino 2015]

Protein in Thermococcus kodakarensis: studied in [Hashimoto 1999, Nishikori 2004a, Nishikori 2004b]
Substrates and products in Thermococcus kodakarensis: DNA containing 6-O-methylguanine + [protein]-L-cysteine -> DNA lacking 6-O-methylguanine + [protein]-S-methyl-L-cysteine (the enzyme repairs alkylated DNA by suicidal alkyl transfer from guanine 6-O to its own cysteine residue) [Hashimoto 1999]
Inhibitors (-) in Thermococcus kodakarensis: the enzyme repairs alkylated DNA by suicidal alkyl transfer from guanine 6-O to its own Cys residue [Hashimoto 1999]
Variants in Thermococcus kodakarensis: E158A (melting temperature of mutant enzyme E83A at 5 mM urea is 90.6°C, compared to 91.5°C for the wild-type enzyme) [Nishikori 2004a]; E159A (melting temperature of mutant enzyme E83A at 5 mM urea is 91.7°C, compared to 91.5°C for the wild-type enzyme) [Nishikori 2004a]; E83A (melting temperature of mutant enzyme E83A at 5 mM urea is 89.2°C, compared to 91.5°C for the wild-type enzyme) [Nishikori 2004a]; E93A (mutant enzyme unfolds one order of magnitude faster than does the wild-type enzyme) [Nishikori 2004a]; E93A (stability against organic solvents does not differ from that of the wild-type enzyme) [Nishikori 2004b]
Thermal stability in Thermococcus kodakarensis: enzyme is extremely thermostable [Hashimoto 1999]; 50 °C [Nishikori 2004a]
Stability in Thermococcus kodakarensis: guanidine-HCl, half-time for unfolding at 30°C is 52 days. An ion-pair network plays a key role in the slow unfolding [Nishikori 2004b]
Organic solvents in Thermococcus kodakarensis: urea (5 mM, melting temperature of wild-type enzyme: 91.5 °C, melting temperature of mutant enzyme E83A: 89.2°C, melting temperature of mutant enzyme E93A: 85.5°C, melting temperature of mutant enzyme E158A: 90.6°C, melting temperature of mutant enzyme E159A: 91.7 °C) [Nishikori 2004a]; 2,2,2-trifluoroethanol (enzyme retains its native structure at high concentrations) [Nishikori 2004b]; 2-propanol (enzyme retains its native structure at high concentrations) [Nishikori 2004b]; Ethanol (enzyme retains its native structure at high concentrations) [Nishikori 2004b]; Methanol (enzyme retains its native structure at high concentrations) [Nishikori 2004b]; SDS (enzyme retains its native structure at high concentrations) [Nishikori 2004b]
Crystal structure in Thermococcus kodakarensis: crystals formed at 20°C by conventional hanging drop-vapor diffusion method [Hashimoto 1999]
Cloning in Thermococcus kodakarensis: recombinant variants are expressed in HMS174 pLyS cells [Nishikori 2004a]
Names used in Thermococcus kodakarensis: Pk-MGMT [Hashimoto 1999]; O6-methylguanine-DNA methyltransferase [Nishikori 2004a, Nishikori 2004b]; Tk-MGMT [Nishikori 2004a, Nishikori 2004b]

Protein in Mycobacterium tuberculosis: ogt (P9WJW5) [Miggiano 2016, Miggiano 2013]
Natural substrates and products in Mycobacterium tuberculosis: DNA (containing 6-O-methylguanine) + protein L-cysteine -> DNA (without 6-O-methylguanine) + protein S-methyl-L-cysteine [Miggiano 2016, Miggiano 2013]
Variants in Mycobacterium tuberculosis: R37E (the mutant exhibits a 5fold lower affinity for the methylated duplex DNA compared to the wild type enzyme) [Miggiano 2016]; R37K (the variant performs a sub-optimal alkylated-DNA repair in vitro compared to the wild type enzyme) [Miggiano 2016]; R37L (the variant performs a sub-optimal alkylated-DNA repair in vitro compared to the wild type enzyme) [Miggiano 2016]; Y139F (the mutant exhibits a 10fold lower affinity for the methylated duplex DNA compared to the wild type enzyme) [Miggiano 2016]; R37L (the mutant exhibits a 10fold-lower affinity for double stranded methylated DNA compared to the wild type enzyme) [Miggiano 2013]; T15S (the mutant exhibits a 2fold-lower affinity for double stranded methylated DNA compared to the wild type enzyme) [Miggiano 2013]
Subunits in Mycobacterium tuberculosis: x * 17844, calculated from amino acid sequence [Miggiano 2013]
Molecular weight in Mycobacterium tuberculosis: 17844 Da (x * 17844, calculated from amino acid sequence) [Miggiano 2013]
Crystal structure in Mycobacterium tuberculosis: hanging drop vapor diffusion method, for wild type, enzyme using 0.2 M ammonium acetate, 22% (w/v) PEG 3350, and 0.1 M HEPES pH 7.5, while for mutant enzymes R37K and Y139F using 0.1 M HEPES pH 7.5, 4% polyethylene glycol 8000, and either 4% or 8% ethylene glycol, respectively [Miggiano 2016]; sitting drop vapor diffusion method, using 0.1 M HEPES (pH 7.5), and 6% (w/v) polyethylene glycol 8000 [Miggiano 2013]
Cloning in Mycobacterium tuberculosis: expressed in Escherichia coli BL21(DE3) cells [Miggiano 2013]
Purification in Mycobacterium tuberculosis: Superdex 200 gel filtration [Miggiano 2016]; HiTrapQ column chromatography, MonoQ column chromatography, HiTrap heparin column chromatography, and Superdex 200 gel filtration [Miggiano 2013]
Names used in Mycobacterium tuberculosis: O6-methylguanine-DNA methyltransferase [Miggiano 2016]; OGT [Miggiano 2016, Miggiano 2013]; O6-methylguanine methyltransferase [Miggiano 2013]

Protein in Rattus norvegicus: studied in [Inui 1994, Liem 1994, Nutt 1995, Sabharwal 2006, Nyskohus 2013]
Natural substrates and products in Rattus norvegicus: DNA containing 6-O-methylguanine + [protein]-L-cysteine -> DNA lacking 6-O-methylguanine + [protein]-S-methyl-L-cysteine (the DNA repair enzyme can specifically remove methyl groups from 6-O-methylguanine, which is a major mutagenic and carcinogenic DNA lesion leading to the G-A transition) [Inui 1994]; DNA (containing 6-O-methylguanine) + protein L-cysteine -> DNA (without 6-O-methylguanine) + protein S-methyl-L-cysteine [Nyskohus 2013]
Substrates and products in Rattus norvegicus: DNA containing 6-O-methylguanine + [protein]-L-cysteine -> DNA lacking 6-O-methylguanine + [protein]-S-methyl-L-cysteine [Inui 1994, Nutt 1995]; DNA containing 6-O-ethylguanine + [protein]-L-cysteine -> DNA lacking 6-O-ethylguanine +[protein]-S-ethyl-L-cysteine (CGC(e6G)AGCTCGCG) [Liem 1994]; DNA containing 6-O-methylguanine + [protein]-L-cysteine -> DNA lacking 6-O-methylguanine + [protein]-S-methyl-L-cysteine (CGC(m6G)CG and CGC(m6G)AGCTCGCG) [Liem 1994]
Inhibitors (-) in Rattus norvegicus: methyl bromide [Sabharwal 2006]
kcat in Rattus norvegicus: second order repair rate constants of 6-O-methyl and 6-O-ethylguanine containing substrates [Liem 1994]
Source tissue in Rattus norvegicus: mammary tumor cell (no statistically significant difference in the amount of enzyme between tumors with and without activated H1-ras oncogene) [Inui 1994]; oligodendrocyte [Nutt 1995]; colon [Nyskohus 2013]
Names used in Rattus norvegicus: AGT [Sabharwal 2006]; O6-alkylguanine-DNA alkyl-transferase [Sabharwal 2006]; MGMT [Nyskohus 2013]; O6-methylguanine DNA methyltransferase [Nyskohus 2013]

Protein in Pyrobaculum islandicum: studied in [Skorvaga 1998]
Natural substrates and products in Pyrobaculum islandicum: DNA (containing 6-O-methylguanine) + [protein] L-cysteine -> DNA (without 6-O-methylguanine) + [protein] S-methyl-L-cysteine (the DNA repair protein O6-alkylguanine-DNA alkyltransferase is a principal mechanism of cellular resistance to the toxic and mutagenic effects of DNA damage produced by certain monofunctional alkylating agents. ATase operates by the transfer of the offending alkyl groups from the O6 position of guanine and the O4 position of thymine in damaged DNA to a cysteine residue at the active site of the protein. This is an irreversible process that results in the stoichiometric inactivation of the protein) [Skorvaga 1998]
Substrates and products in Pyrobaculum islandicum: DNA (containing 6-O-methylguanine) + [protein] L-cysteine => DNA (without 6-O-methylguanine) + [protein] S-methyl-L-cysteine [Skorvaga 1998]
Inhibitors (-) in Pyrobaculum islandicum: O6-methylguanine oligonucleotide (preincubation of extracts with a short oligonucleotide containing a single O6-methylguanine residue causes essentially complete loss of ATase activity) [Skorvaga 1998]
Function in Pyrobaculum islandicum: physiological function (the DNA repair protein O6-alkylguanine-DNA alkyltransferase is a principal mechanism of cellular resistance to the toxic and mutagenic effects of DNA damage produced by certain monofunctional alkylating agents. ATase operates by the transfer of the offending alkyl groups from the O6 position of guanine and the O4 position of thymine in damaged DNA to a cysteine residue at the active site of the protein. This is an irreversible process that results in the stoichiometric inactivation of the protein) [Skorvaga 1998]
Subunits in Pyrobaculum islandicum: x * 15000, SDS-PAGE [Skorvaga 1998]
Molecular weight in Pyrobaculum islandicum: 15000 Da (x * 15000, SDS-PAGE) [Skorvaga 1998]
Temperature optimum in Pyrobaculum islandicum: 100 °C [Skorvaga 1998]
Temperature range in Pyrobaculum islandicum: 60-100 °C (activity at 60°C is about 35% of the activity at 100°C) [Skorvaga 1998]
Thermal stability in Pyrobaculum islandicum: 37 °C (t1/2: 38 h) [Skorvaga 1998]; 60 °C (t1/2: 12 h) [Skorvaga 1998]; 80 °C (t1/2: 5.5 h) [Skorvaga 1998]
Names used in Pyrobaculum islandicum: ATASE [Skorvaga 1998]; O6-alkylguanine-DNA alkyltransferase [Skorvaga 1998]

Protein in Pyrococcus furiosus: studied in [Skorvaga 1998]
Natural substrates and products in Pyrococcus furiosus: DNA (containing 6-O-methylguanine) + [protein] L-cysteine => DNA (without 6-O-methylguanine) + [protein] S-methyl-L-cysteine (the DNA repair protein O6-alkylguanine-DNA alkyltransferase is a principal mechanism of cellular resistance to the toxic and mutagenic effects of DNA damage produced by certain monofunctional alkylating agents. ATase operates by the transfer of the offending alkyl groups from the O6 position of guanine and the O4 position of thymine in damaged DNA to a cysteine residue at the active site of the protein. This is an irreversible process that results in the stoichiometric inactivation of the protein) [Skorvaga 1998]
Substrates and products in Pyrococcus furiosus: DNA (containing 6-O-methylguanine) + [protein] L-cysteine => DNA (without 6-O-methylguanine) + [protein] S-methyl-L-cysteine [Skorvaga 1998]
Inhibitors (-) in Pyrococcus furiosus: O6-methylguanine oligonucleotide (preincubation of extracts with a short oligonucleotide containing a single O6-methylguanine residue causes essentially complete loss of ATase activity) [Skorvaga 1998]
Function in Pyrococcus furiosus: physiological function (the DNA repair protein O6-alkylguanine-DNA alkyltransferase is a principal mechanism of cellular resistance to the toxic and mutagenic effects of DNA damage produced by certain monofunctional alkylating agents. ATase operates by the transfer of the offending alkyl groups from the O6 position of guanine and the O4 position of thymine in damaged DNA to a cysteine residue at the active site of the protein. This is an irreversible process that results in the stoichiometric inactivation of the protein) [Skorvaga 1998]
Subunits in Pyrococcus furiosus: x * 22000, SDS-PAGE [Skorvaga 1998]
Molecular weight in Pyrococcus furiosus: 22000 Da (x * 22000, SDS-PAGE) [Skorvaga 1998]
Temperature optimum in Pyrococcus furiosus: 100 °C [Skorvaga 1998]
Temperature range in Pyrococcus furiosus: 50-100 °C (activity increases from 50°C to 100%, 60°C: about 45% of the activity at 100°C, 50% about 15% of maximal activity) [Skorvaga 1998]
Thermal stability in Pyrococcus furiosus: 37 °C (t1/2: 60 h) [Skorvaga 1998]; 60 °C (t1/2: 40 h) [Skorvaga 1998]; 80 °C (t1/2: 5 h) [Skorvaga 1998]
Names used in Pyrococcus furiosus: ATASE [Skorvaga 1998]; O6-alkylguanine-DNA alkyltransferase [Skorvaga 1998]

Protein in Sulfolobus acidocaldarius: studied in [Skorvaga 1998]
Natural substrates and products in Sulfolobus acidocaldarius: DNA (containing 6-O-methylguanine) + [protein] L-cysteine => DNA (without 6-O-methylguanine) + [protein] S-methyl-L-cysteine (the DNA repair protein O6-alkylguanine-DNA alkyltransferase is a principal mechanism of cellular resistance to the toxic and mutagenic effects of DNA damage produced by certain monofunctional alkylating agents. ATase operates by the transfer of the offending alkyl groups from the O6 position of guanine and the O4 position of thymine in damaged DNA to a cysteine residue at the active site of the protein. This is an irreversible process that results in the stoichiometric inactivation of the protein) [Skorvaga 1998]
Substrates and products in Sulfolobus acidocaldarius: DNA (containing 6-O-methylguanine) + [protein] L-cysteine => DNA (without 6-O-methylguanine) + [protein] S-methyl-L-cysteine [Skorvaga 1998]
Inhibitors (-) in Sulfolobus acidocaldarius: O6-methylguanine oligonucleotide (preincubation of extracts with a short oligonucleotide containing a single O6-methylguanine residue causes essentially complete loss of ATase activity) [Skorvaga 1998]
Function in Sulfolobus acidocaldarius: physiological function (the DNA repair protein O6-alkylguanine-DNA alkyltransferase is a principal mechanism of cellular resistance to the toxic and mutagenic effects of DNA damage produced by certain monofunctional alkylating agents. ATase operates by the transfer of the offending alkyl groups from the O6 position of guanine and the O4 position of thymine in damaged DNA to a cysteine residue at the active site of the protein. This is an irreversible process that results in the stoichiometric inactivation of the protein) [Skorvaga 1998]
Subunits in Sulfolobus acidocaldarius: x * 16000, SDS-PAGE [Skorvaga 1998]
Molecular weight in Sulfolobus acidocaldarius: 16000 Da (x * 16000, SDS-PAGE) [Skorvaga 1998]
Temperature optimum in Sulfolobus acidocaldarius: 75 °C [Skorvaga 1998]
Temperature range in Sulfolobus acidocaldarius: 65-85 °C (65°C: about 50% of maximal activity, 85°C: about 45% of maximal activity) [Skorvaga 1998]
Thermal stability in Sulfolobus acidocaldarius: 37 °C (t1/2: 32 h) [Skorvaga 1998]; 60 °C (t1/2: 16 h) [Skorvaga 1998]; 80 °C (t1/2: 0.5 h) [Skorvaga 1998]
Names used in Sulfolobus acidocaldarius: ATASE [Skorvaga 1998]; O6-alkylguanine-DNA alkyltransferase [Skorvaga 1998]

Protein in Archaeoglobus fulgidus: ogt (O27970) [Kanugula 2003]
Natural substrates and products in Archaeoglobus fulgidus: DNA containing 6-O-methylguanine + [protein]-L-cysteine -> DNA lacking 6-O-methylguanine + [protein]-S-methyl-L-cysteine (DNA-repair protein that protects cells from killing and mutagenesis by alkylating agents) [Kanugula 2003]
Substrates and products in Archaeoglobus fulgidus: DNA containing 6-O-methylguanine + [protein]-L-cysteine -> DNA lacking 6-O-methylguanine + [protein]-S-methyl-L-cysteine [Kanugula 2003]
Inhibitors (-) in Archaeoglobus fulgidus: O6-benzylguanine [Kanugula 2003]
Subunits in Archaeoglobus fulgidus: x * 16718, calculation from nucleotide sequence [Kanugula 2003]
Molecular weight in Archaeoglobus fulgidus: 16718 Da (x * 16718, calculation from nucleotide sequence) [Kanugula 2003]
Temperature optimum in Archaeoglobus fulgidus: 80 °C [Kanugula 2003]
Temperature range in Archaeoglobus fulgidus: 80-100 °C (80°C: optimum, 100°C: substantial repair activity at) [Kanugula 2003]
Thermal stability in Archaeoglobus fulgidus: 60 °C (half-life: 24 h) [Kanugula 2003]
Storage in Archaeoglobus fulgidus: 4°C, stored at, storage at -20°C or at -80°C results in protein precipitation [Kanugula 2003]
Cloning in Archaeoglobus fulgidus: expressed at high levels in Escherichia coli fused to an N-terminal polyhistidine tag that allows a single-step isolation and purification by metal-affinity chromatography [Kanugula 2003]
Purification in Archaeoglobus fulgidus: expressed at high levels in Escherichia coli fused to an N-terminal polyhistidine tag that allows a single-step isolation and purification by metal-affinity chromatography [Kanugula 2003]
Names used in Archaeoglobus fulgidus: O6-alkylguanine-DNA alkyltransferase [Kanugula 2003]

Protein in Thermococcus litoralis: studied in [Skorvaga 1998]
Natural substrates and products in Thermococcus litoralis: DNA (containing 6-O-methylguanine) + [protein] L-cysteine => DNA (without 6-O-methylguanine) + [protein] S-methyl-L-cysteine (the DNA repair protein O6-alkylguanine-DNA alkyltransferase is a principal mechanism of cellular resistance to the toxic and mutagenic effects of DNA damage produced by certain monofunctional alkylating agents. ATase operates by the transfer of the offending alkyl groups from the O6 position of guanine and the O4 position of thymine in damaged DNA to a cysteine residue at the active site of the protein. This is an irreversible process that results in the stoichiometric inactivation of the protein) [Skorvaga 1998]
Substrates and products in Thermococcus litoralis: DNA (containing 6-O-methylguanine) + [protein] L-cysteine => DNA (without 6-O-methylguanine) + [protein] S-methyl-L-cysteine [Skorvaga 1998]
Inhibitors (-) in Thermococcus litoralis: O6-methylguanine oligonucleotide (preincubation of extracts with a short oligonucleotide containing a single O6-methylguanine residue causes essentially complete loss of ATase activity) [Skorvaga 1998]
Function in Thermococcus litoralis: physiological function (the DNA repair protein O6-alkylguanine-DNA alkyltransferase is a principal mechanism of cellular resistance to the toxic and mutagenic effects of DNA damage produced by certain monofunctional alkylating agents. ATase operates by the transfer of the offending alkyl groups from the O6 position of guanine and the O4 position of thymine in damaged DNA to a cysteine residue at the active site of the protein. This is an irreversible process that results in the stoichiometric inactivation of the protein) [Skorvaga 1998]
Subunits in Thermococcus litoralis: x * 23000, SDS-PAGE [Skorvaga 1998]
Molecular weight in Thermococcus litoralis: 23000 Da (x * 23000, SDS-PAGE) [Skorvaga 1998]
Temperature optimum in Thermococcus litoralis: 90 °C [Skorvaga 1998]
Thermal stability in Thermococcus litoralis: 37 °C (t1/2: 72 h) [Skorvaga 1998]; 60 °C (t1/2: 18 h) [Skorvaga 1998]; 80 °C (t1/2: 13 h) [Skorvaga 1998]
Names used in Thermococcus litoralis: ATASE [Skorvaga 1998]; O6-alkylguanine-DNA alkyltransferase [Skorvaga 1998]

Protein in Aquifex aeolicus: ogt (O67467) [Kanugula 2003]
Natural substrates and products in Aquifex aeolicus: DNA containing 6-O-methylguanine + [protein]-L-cysteine -> DNA lacking 6-O-methylguanine + [protein]-S-methyl-L-cysteine (DNA-repair protein that protects cells from killing and mutagenesis by alkylating agents) [Kanugula 2003]
Substrates and products in Aquifex aeolicus: DNA containing 6-O-methylguanine + [protein]-L-cysteine -> DNA lacking 6-O-methylguanine + [protein]-S-methyl-L-cysteine [Kanugula 2003]
Inhibitors (-) in Aquifex aeolicus: O6-benzylguanine [Kanugula 2003]
Molecular weight in Aquifex aeolicus: 23000 Da [Kanugula 2003]
Temperature optimum in Aquifex aeolicus: 70 °C [Kanugula 2003]
Thermal stability in Aquifex aeolicus: 60 °C (half-life: 12 h) [Kanugula 2003]
Storage in Aquifex aeolicus: 4°C, stored at, storage at -20°C or at -80°C results in protein precipitation [Kanugula 2003]
Cloning in Aquifex aeolicus: expressed at high levels in Escherichia coli fused to an N-terminal polyhistidine tag that allows a single-step isolation and purification by metal-affinity chromatography [Kanugula 2003]
Purification in Aquifex aeolicus: expressed at high levels in Escherichia coli fused to an N-terminal polyhistidine tag that allows a single-step isolation and purification by metal-affinity chromatography [Kanugula 2003]
Names used in Aquifex aeolicus: O6-alkylguanine-DNA alkyltransferase [Kanugula 2003]

Protein in Xiphophorus maculatus: Jp 163 A [Walter 2001]
Substrates and products in Xiphophorus maculatus: DNA containing 6-O-methylguanine + [protein]-L-cysteine -> DNA lacking 6-O-methylguanine + [protein]-S-methyl-L-cysteine (6-O-methylguanine oligonucleotide) [Walter 2001]
Inhibitors (-) in Xiphophorus maculatus: 6-O-benzylguanine (competitive) [Walter 2001]
Source tissue in Xiphophorus maculatus: brain [Walter 2001]; gill [Walter 2001]; liver [Walter 2001]; testis [Walter 2001]
Temperature optimum in Xiphophorus maculatus: 23 °C [Walter 2001]
Temperature range in Xiphophorus maculatus: 15-40 °C (about 75% of maximal activity at 15° or at 40°C) [Walter 2001]
Thermal stability in Xiphophorus maculatus: 65 °C (5 min, almost complete inactivation) [Walter 2001]

Protein in Ferroplasma acidarmanus: studied in [Kanugula 2005]
Natural substrates and products in Ferroplasma acidarmanus: DNA containing 4-O-methylthymine + [protein-L-cysteine -> DNA lacking 4-O-methylthymine + [protein]-S-methyl-L-cysteine (enzyme repairs O6-methylguanine lesions in DNA via alkyl transfer action) [Kanugula 2005]
Substrates and products in Ferroplasma acidarmanus: DNA containing 4-O-methylthymine + [protein-L-cysteine -> DNA lacking 4-O-methylthymine + [protein]-S-methyl-L-cysteine [Kanugula 2005]
pH optimum in Ferroplasma acidarmanus: 6.7 [Kanugula 2005]
pH range in Ferroplasma acidarmanus: 6-7.6 (pH 6.0: about 80% of maximal activity, pH 7.6: about 40% of maximal activity) [Kanugula 2005]
Temperature optimum in Ferroplasma acidarmanus: 46 °C [Kanugula 2005]
Temperature range in Ferroplasma acidarmanus: 37-70 °C (about 50% of maximal activitya at 37°C and at 70°C) [Kanugula 2005]
Cloning in Ferroplasma acidarmanus: expression in Escherichia coli [Kanugula 2005]
Names used in Ferroplasma acidarmanus: AGTendoV [Kanugula 2005]; O6-alkylguanine-DNA alkyltransferase [Kanugula 2005]

Protein in Saccharomyces cerevisiae: studied in [Hwang 2009]
Natural substrates and products in Saccharomyces cerevisiae: DNA containing 6-O-methylguanine + [protein]-L-cysteine -> DNA lacking 6-O-methylguanine + [protein]-S-methyl-L-cysteine [Hwang 2009]
Function in Saccharomyces cerevisiae: metabolism (Mgt1 is a physiological substrate of both the Ubr1-dependent N-end rule pathway and the Ufd4-dependent ubiquitin fusion degradation pathway) [Hwang 2009]
Molecular weight in Saccharomyces cerevisiae: 21000 Da (SDS-PAGE) [Hwang 2009]
Cloning in Saccharomyces cerevisiae: expressed in Escherichia coli BL21-Codon Plus (DE3)-RIL cells [Hwang 2009]
Purification in Saccharomyces cerevisiae: Ni-NTA resin column chromatography, gel filtration [Hwang 2009]
Names used in Saccharomyces cerevisiae: alkylguanine transferase [Hwang 2009]; Mgt1 [Hwang 2009]; O6-alkylguanine-DNA alkyltransferase [Hwang 2009]; O6meG-DNA alkyltransferase [Hwang 2009]

Protein in Thermus thermophilus: studied in [Morita 2008]
Substrates and products in Thermus thermophilus: TTHA1564 can bind to DNA containing 6-O-methylguanine with higher affinity (9fold) than normal (unmethylated) DNA, but TTHA1564 alone does not possess methyltransferase activity [Morita 2008]; TTHA1564 can interact with nucleotide excision repair proteins and RNA polymerase [Morita 2008]
Cofactors in Thermus thermophilus: the enzyme requires no cofactor [Morita 2008]
Cloning in Thermus thermophilus: expressed in Escherichia coli Rosetta(DE3) cells [Morita 2008]
Purification in Thermus thermophilus: amylose resin column chromatography, Toyopearl-SuperQ column chromatography, ammonium sulfate precipitation, and Toyopearl-ether 650M column chromatography [Morita 2008]
Names used in Thermus thermophilus: O6-methylguanine-DNA methyltransferase [Morita 2008]; OGT [Morita 2008]; TTHA1564 [Morita 2008]

Protein in Methanocaldococcus jannaschii: studied in [Roberts 2006]
Substrates and products in Methanocaldococcus jannaschii: DNA containing 6-O-methylguanine + [protein]-L-cysteine -> DNA lacking 6-O-methylguanine + [protein]-S-methyl-L-cysteine [Roberts 2006]
Subunits in Methanocaldococcus jannaschii: structure analysis by multinuclear multidimensional NMR spectroscopy, a two-domain protein with an alpha/beta fold, N-terminal domain consists of a three-stranded antiparallel beta sheet, N-terminus is somewhat less well defined than the C-terminus, structure is similar to homologs from other organisms that have been determined by crystallography, with some variation in the N-terminal domain, whereas the C-terminal domain is more highly conserved in both sequence and structure [Roberts 2006]
Cloning in Methanocaldococcus jannaschii: transformed into Escherichia coli BL21(DE3) [Roberts 2006]
Purification in Methanocaldococcus jannaschii: on NaCl gradient [Roberts 2006]
Names used in Methanocaldococcus jannaschii: MGMT [Roberts 2006]; MJ1529 [Roberts 2006]; O6-methylguanine-DNA methyltransferase [Roberts 2006]

References:
[Hashimoto 1999] Hashimoto, H.; Inoue, T.; Nishioka, M.; Fujiwara, S.; Takagi, M.; Imanaka, T.; Kai, Y. Hyperthermostable protein structure maintained by intra and inter-helix ion-pairs in archaeal O6-methylguanine-DNA methyltransferase (1999), J. Mol. Biol., 292, 707-716.
[Inui 1994] Inui, H.; Watatani, M.; Yasutomi, M.; Nishisho, I. Comparison of O6-methylguanine-DNA methyltransferase mRNA levels in Ha-ras mutated and non-mutated rat mammary tumors induced by N-methyl-N-nitrosourea (1994), Carcinogenesis, 15, 459-463.
[Walter 2001] Walter, R.B.; Sung, H.M.; Intano, G.W.; Walter, C.A. Characterization of O6-methylguanine-DNA-methyltransferase (O6-MGMT) activity in Xiphophorus fishes (2001), Mutat. Res., 493, 11-22.
[Liem 1994] Liem, L.K.; Lim, A.; Li, B.F.L. Specificities of human, rat and E.coli O6-methylguanine-DNA methyltransferases towards the repair of O6-methyl and O6-ethylguanine in DNA (1994), Nucleic Acids Res., 22, 1613-1619.
[Nutt 1995] Nutt, C.L.; Costello, J.F.; Bambrick, L.L.; Yarosh, D.B.; Swinnen, L.J.; Chambers, A.F.; Cairncross, J.G. O6-Methylguanine-DNA methyltransferase in tumors and cells of the oligodendrocyte lineage (1995), Can. J. Neurol. Sci., 22, 111-115.
[Kanugula 2003] Kanugula, S.; Pegg, A.E. Alkylation damage repair protein O6-alkylguanine-DNA alkyltransferase from the hyperthermophiles Aquifex aeolicus and Archaeoglobus fulgidus (2003), Biochem. J., 375, 449-455.
[Nishikori 2004a] Nishikori, S.; Shiraki, K.; Yokota, K.; Izumikawa, N.; Fujiwara, S.; Hashimoto, H.; Imanaka, T.; Takagi, M. Mutational effects on O6-methylguanine-DNA methyltransferase from hyperthermophile: Contribution of ion-pair network to protein thermostability (2004), J. Biochem., 135, 525-532.
[Nishikori 2004b] Nishikori, S.; Shiraki, K.; Okanojo, M.; Imanaka, T.; Takagi, M. Equilibrium and kinetic stability of a hyperthermophilic protein, O6-methylguanine-DNA methyltransferase under various extreme conditions (2004), J. Biochem., 136, 503-508.
[Kanugula 2005] Kanugula, S.; Pauly, G.T.; Moschel, R.C.; Pegg, A.E. A bifunctional DNA repair protein from Ferroplasma acidarmanus exhibits O6-alkylguanine-DNA alkyltransferase and endonuclease V activities (2005), Proc. Natl. Acad. Sci. USA, 102, 3617-3622.
[Sabharwal 2006] Sabharwal, A.; Middleton, M.R. Exploiting the role of O6-methylguanine-DNA-methyltransferase (MGMT) in cancer therapy (2006), Curr. Opin. Pharmacol., 6, 355-363.
[Roberts 2006] Roberts, A.; Pelton, J.G.; Wemmer, D.E. Structural studies of MJ1529, an O6-methylguanine-DNA methyltransferase (2006), Magn. Reson. Chem., 44, S71-S82.
[Morita 2008] Morita, R.; Nakagawa, N.; Kuramitsu, S.; Masui, R. An O6-methylguanine-DNA methyltransferase-like protein from Thermus thermophilus interacts with a nucleotide excision repair protein (2008), J. Biochem., 144, 267-277.
[Hwang 2009] Hwang, C.S.; Shemorry, A.; Varshavsky, A. Two proteolytic pathways regulate DNA repair by cotargeting the Mgt1 alkylguanine transferase (2009), Proc. Natl. Acad. Sci. USA, 106, 2142-2147.
[Perugino 2012] Perugino, G.; Vettone, A.; Illiano, G.; Valenti, A.; Ferrara, M.C.; Rossi, M.; Ciaramella, M. Activity and regulation of archaeal DNA alkyltransferase: conserved protein involved in repair of DNA alkylation damage (2012), J. Biol. Chem., 287, 4222-4231.
[Skorvaga 1998] Skorvaga, M.; Raven, N.D.; Margison, G.P. Thermostable archaeal O6-alkylguanine-DNA alkyltransferases (1998), Proc. Natl. Acad. Sci. USA, 95, 6711-6715.
[Miggiano 2016] Miggiano, R.; Perugino, G.; Ciaramella, M.; Serpe, M.; Rejman, D.; Pav, O.; Pohl, R.; Garavaglia, S.; Lahiri, S.; Rizzi, M.; Rossi, F. Crystal structure of Mycobacterium tuberculosis O6-methylguanine-DNA methyltransferase protein clusters assembled onto damaged DNA (2016), Biochem. J., 473, 123-133.
[Miggiano 2013] Miggiano, R.; Casazza, V.; Garavaglia, S.; Ciaramella, M.; Perugino, G.; Rizzi, M.; Rossi, F. Biochemical and structural studies of the Mycobacterium tuberculosis O6-methylguanine methyltransferase and mutated variants (2013), J. Bacteriol., 195, 2728-2736.
[Nyskohus 2013] Nyskohus, L.S.; Watson, A.J.; Margison, G.P.; Le Leu, R.K.; Kim, S.W.; Lockett, T.J.; Head, R.J.; Young, G.P.; Hu, Y. Repair and removal of azoxymethane-induced O6-methylguanine in rat colon by O6-methylguanine DNA methyltransferase and apoptosis (2013), Mutat. Res., 758, 80-86.
[Perugino 2015] Perugino, G.; Miggiano, R.; Serpe, M.; Vettone, A.; Valenti, A.; Lahiri, S.; Rossi, F.; Rossi, M.; Rizzi, M.; Ciaramella, M. Structure-function relationships governing activity and stability of a DNA alkylation damage repair thermostable protein (2015), Nucleic Acids Res., 43, 8801-8816 .